Protein lipoylation via endogenous pathway in Burkholderia orbicola (strain MC0-3)

Class: Protein modification

Sub-pathway: protein N(6)-(lipoyl)lysine from octanoyl-[acyl-carrier-protein]
Step 1 of 2: Octanoyltransferase, gene lipB (Bcenmc03_2898), UniProt B1JZ91, EC 2.3.1.181
  octanoyl-[ACP] + L-lysyl-[protein] = N(6)-octanoyl-L-lysyl-[protein] + holo-[ACP] + H(+) [RHEA:17665]
  Location: Cytoplasm
  Function: Catalyzes the transfer of endogenously produced octanoic acid from octanoyl-acyl-carrier-protein onto the lipoyl domains of lipoate-dependent enzymes. Lipoyl-ACP can also act as a substrate although octanoyl-ACP is likely to be the physiological substrate.
  Evidence for the pathway: by sequence model
